Curated chemical-gene interactions, Comparative Toxicogenomics Database
Organism: Mus musculus

Interactions in context:
- ABCC9 affects the susceptibility to the compound (PMID 18511652)
- the compound promotes the reaction [KCNJ11 protein results in increased transport of Potassium] (PMID 18420708)
- Glyburide inhibits the reaction [the compound inhibits the reaction [Rotenone results in increased expression of and results in increased activity of NOS2 protein]] (PMID 16257489)
- the compound inhibits the reaction [Rotenone results in increased expression of and results in increased activity of NOS2 protein] (PMID 16257489)
- Glyburide inhibits the reaction [the compound inhibits the reaction [Rotenone results in increased secretion of TNF protein]] (PMID 16257489)
- the compound inhibits the reaction [Rotenone results in increased secretion of TNF protein] (PMID 16257489)

Effects on cell and tissue processes:
- KCNJ11 protein mutant form promotes the reaction [the compound results in increased positive regulation of inward rectifier potassium channel activity], in COS Cells (PMID 28842488)
- KCNJ11 protein mutant form promotes the reaction [[the compound results in increased positive regulation of inward rectifier potassium channel activity] which results in increased export of Rubidium], in COS Cells (PMID 28842488)
- the compound results in decreased regulation of membrane potential, in Oviducts, Muscle, Smooth (PMID 21615388)
- ABCC9 affects the reaction [the compound results in increased vasodilation], in Muscles, Mesenteric Arteries (PMID 18511652)
- the compound results in increased vasodilation, in Muscles, Mesenteric Arteries (PMID 18511652)

Compound: Pinacidil (MeSH D020110)
